Caption: Biosynthetic pathway of phytocannabinoids (Adapeted form Refs. [, ]).
Paper: Phytocannabinoids: General Aspects and Pharmacological Potential in Neurodegenerative Diseases. Graziella dos Reis Rosa Franco, et al. Curr Neuropharmacol. 2021 Apr;19(4):449-464. PMC8206465, F3
Pathway figure: Phytocannabinoids: General Aspects and Pharmacological Potential in Neurodegenerative Diseases
